Xdh (RGD:62043)
GO-CAM causal activity model. Organism: Rattus norvegicus.

Activities:
1. activity of Xdh [PMID 3443108]
   is causally upstream of or within xanthine catabolic process [PMID 3443108]

2. activity of Xdh [PMID 3443108]
   is causally upstream of or within hypoxanthine catabolic process [PMID 3443108]

3. activity of Xdh [PMID 3443108]
   is causally upstream of or within guanine catabolic process [PMID 3443108]

4. activity of Xdh [PMID 1619276]
   is causally upstream of or within IMP catabolic process [PMID 1619276]

5. activity of Xdh [PMID 1619276]
   is causally upstream of or within AMP catabolic process [PMID 1619276]

6. activity of Xdh [PMID 1619276]
   is causally upstream of or within adenosine catabolic process [PMID 1619276]

7. activity of Xdh [PMID 1619276]
   is causally upstream of or within deoxyinosine catabolic process [PMID 1619276]

8. activity of Xdh [PMID 1619276]
   is causally upstream of or within inosine catabolic process [PMID 1619276]

9. xanthine oxidase activity, enabled by Xdh [PMID 3443108]

10. hypoxanthine dehydrogenase activity, enabled by Xdh [PMID 1619276]
Other statements:
- Xdh
- Xdh (located in cytosol) [PMID 1619276]
- Xdh (located in peroxisome) [PMID 3443108]
- hypoxanthine catabolic process
- molecular_function

Gene products: Xdh